ModE regulon
Pelobacter carbinolicus str. DSM 2380, RegPrecise 3

Biological process: Molybdenum homeostasis
Effector: Molybdate
Regulator family: ModE
Regulator locus tag: Pcar_0662
Regulog: ModE - Desulfuromonadales
Regulator type: Transcription factor
Regulation mode: repressor (activator)
Size: 8 genes in 3 operons
Method: comparative genomics reconstruction; positions are relative to the first gene's start codon

Regulated operons:
Operon modA-modB-modC-modA
  Site: ATTCGTTATATTTTCCCGGAGATAGCGCCC at -115 (score 5.2)
  modA (Pcar_2087): Molybdenum ABC transporter, periplasmic molybdenum-binding protein ModA (TC 3.A.1.8.1)
  modB (Pcar_2086): Molybdenum transport system permease protein ModB (TC 3.A.1.8.1)
  modC (Pcar_2085): Molybdenum transport ATP-binding protein ModC (TC 3.A.1.8.1)
  modA (Pcar_2084): Molybdenum ABC transporter, periplasmic molybdenum-binding protein ModA (TC 3.A.1.8.1)
Operon Dace2069-Dace_2068-Dace_2067
  Site: GTTCGCTATATTCCGCGATTAACAACGTAT at -107 (score 5.3)
  Dace2069 (Pcar_2396): Duplicated ATPase component Dace2069 of energizing module of predicted ECF transporter
  Dace_2068 (Pcar_2395): Transmembrane component Dace_2068 of energizing module of predicted ECF transporter
  Dace_2067 (Pcar_2394): Core component Dace_2067 of predicted ECF transporter
Operon omp_mod
  Site: CTTCGCTATATTGCGGCGATGATAACGATT at -128 (score 5.4)
  omp_mod (Pcar_2397): predicted TonB-dependent outer memberane transporter for molybdate
